A KEGG ortholog group

## Functional classification
  KEGG Orthology (KO) > Not Included in Pathway or Brite > Unclassified: metabolism > Enzymes with EC numbers

The ortholog described above: putative tributyrin esterase
KEGG ortholog K03930
Symbol: estA
EC: 3.1.1.-

## Cross-references
  COG: COG0627
  CAZy: CE1
